MNXR154017: Glucuronidation of 4-OH-midazolam in enterocytes

Reaction: UDP + 4-OH-midazolam-glucuronide = UDP-alpha-D-glucuronate + 4-hydroxymidazolam
Mass and charge balanced.
Compounds:
- UDP (MNXM1102128; chebi:58223), C9H11N2O12P2, charge -3, SMILES O=C1C=CN([C@@H]2O[C@H](COP(=O)([O-])OP(=O)([O-])[O-])[C@@H](O)[C@H]2O)C(=O)N1
- 4-OH-midazolam-glucuronide (MNXM744451; biggM:4hmdgluc), C24H21ClFN3O7, charge 0, SMILES CC1=NC=C2C(OC3OC(C(=O)O)C(O)C(O)C3O)N=C(C3=CC=CC=C3F)C3=CC(Cl)=CC=C3N21
- UDP-alpha-D-glucuronate (MNXM1104890; chebi:58052), C15H19N2O18P2, charge -3, SMILES O=C1C=CN([C@@H]2O[C@H](COP(=O)([O-])OP(=O)([O-])O[C@H]3O[C@H](C(=O)[O-])[C@@H](O)[C@H](O)[C@H]3O)[C@@H](O)[C@H]2O)C(=O)N1
- 4-hydroxymidazolam (MNXM151195; chebi:145331), C18H13ClFN3O, charge 0, SMILES CC1=NC=C2C(O)N=C(C3=CC=CC=C3F)C3=C(C=CC(Cl)=C3)N21

The same reaction in each source database:
- BiGG 4HMDZGLUChr (Glucuronidation of 4-OH-midazolam in enterocytes): H+ + UDP C9H11N2O12P2 + 4-OH-midazolam-glucuronide = UDP-D-glucuronate + 4-OH-midazolam
- VMH 4HMDZGLUChr: UDP-D-glucuronate + 4-OH-midazolam => h + UDP + 4-OH-midazolam-glucuronide
